MNXR118557: dTDP-6-deoxy-L-talose 4-dehydrogenase [NAD(P)(+)]

Reaction: dTDP-4-dehydro-beta-L-rhamnose (MNXM1104310) + NAD(P)H (MNXM162231) = NAD(P) (MNXM137) + dTDP-6-deoxy-beta-L-talose (MNXM737509)
Not balanced or not checked.
EC numbers: 1.1.1.344 (dTDP-6-deoxy-L-talose 4-dehydrogenase [NAD(P)(+)])

The same reaction in each source database:
- MetaCyc RXN-14184: dTDP-beta-L-pneumose + NAD(P)+ = dTDP-4-dehydro-beta-L-rhamnose + NAD(P)H + H+
- ModelSEED rxn44898: dTDP-6-deoxy-L-talose + NAD-P-OR-NOP = H+ + dTDP-4-oxo-L-rhamnose + NADH-P-OR-NOP
